MNXR166711: reaction in the MetaNetX namespace

Reaction: diphosphate + (-)-beta-curcumene = (2Z,6E)-farnesyl diphosphate
Mass and charge balanced.

The same reaction in each source database:
- Rhea 31419: (2Z,6E)-farnesyl diphosphate = (-)-beta-curcumene + diphosphate
